Variant: TSHR activating mutation
KEGG variant 7253v2, Homo sapiens
Type: Gain of function
Gene: TSHR  thyrotropin receptor isoform 1 precursor

Variations:
* mutation F631L; ClinVar: 6433; dbSNP: rs121908861
* mutation M453T; ClinVar: 6436; dbSNP: rs121908864
* mutation S505N; ClinVar: 6450; dbSNP: rs121908876

Networks:
* TRH-TSH-TH signaling (nt06322)

Diseases:
* Congenital hyperthyroidism (H01269)

References:
* Hebrant A et al. Genetic hyperthyroidism: hyperthyroidism due to activating TSHR mutations. Eur J Endocrinol 164:1-9 (2011) doi:10.1530/EJE-10-0775
* Kopp P et al. Brief report: congenital hyperthyroidism caused by a mutation in the thyrotropin-receptor gene. N Engl J Med 332:150-4 (1995) PMID:7800007
* Duprez L et al. Germline mutations in the thyrotropin receptor gene cause non-autoimmune autosomal dominant hyperthyroidism. Nat Genet 7:396-401 (1994) PMID:7920658
* Holzapfel HP et al. Sporadic congenital hyperthyroidism due to a spontaneous germline mutation in the thyrotropin receptor gene. J Clin Endocrinol Metab 82:3879-84 (1997) PMID:9360555
* Cho WK et al. Nonautoimmune congenital hyperthyroidism due to p.Asp633Glu mutation in the TSHR gene. Ann Pediatr Endocrinol Metab 23:235-239 (2018) doi:10.6065/apem.2018.23.4.235
* Paschke R. Constitutively activating TSH receptor mutations as the cause of toxic thyroid adenoma, multinodular toxic goiter and autosomal dominant non autoimmune hyperthyroidism. Exp Clin Endocrinol Diabetes 104 Suppl 4:129-32 (1996) PMID:8981020
